Pathway: riboflavin biosynthesis
Organism: Baumannia cicadellinicola subsp. Homalodisca coagulata

Class: Cofactor biosynthesis

Sub-pathway: 2-hydroxy-3-oxobutyl phosphate from D-ribulose 5-phosphate
Step 1 of 1: 3,4-dihydroxy-2-butanone 4-phosphate synthase, gene ribB (BCI_0623), UniProt Q1LSL6, EC 4.1.99.12
  D-ribulose 5-phosphate = (2S)-2-hydroxy-3-oxobutyl phosphate + formate + H(+) [RHEA:18457]
  Cofactors: Mg(2+), Mn(2+)
  Evidence for the pathway: by sequence model

Sub-pathway: 5-amino-6-(D-ribitylamino)uracil from GTP
Step 1 of 4: GTP cyclohydrolase-2, gene ribA (BCI_0300), UniProt Q1LTG5, EC 3.5.4.25
  GTP + 4 H2O = 2,5-diamino-6-hydroxy-4-(5-phosphoribosylamino)-pyrimidine + formate + 2 phosphate + 3 H(+) [RHEA:23704]
  Cofactors: Zn(2+)
  Function: Catalyzes the conversion of GTP to 2,5-diamino-6-ribosylamino-4(3H)-pyrimidinone 5'-phosphate (DARP), formate and pyrophosphate.
  Evidence for the pathway: by sequence model
